# GRHPR (glyoxylate and hydroxypyruvate reductase)

Organism: Homo sapiens
Source: CollecTRI2
Regulator class: candidate transcription cofactor
Content: signed links from curated resources and from text mining of abstracts (ExTRI2); counts in brackets are statements of an increase or a decrease

Activated targets (1):
- FHL3 (four and a half LIM domains 3): ExTRI2; PMID 33987874

Repressed targets (2):
- PCBP2 (poly(rC) binding protein 2): ExTRI2; PMID 33987874
- DDO (D-aspartate oxidase): ExTRI2; PMID 34289161

Targets with no sign in the literature, given a positive sign by the database's default rules (1):
- PRODH2 (proline dehydrogenase 2): ExTRI2; PMID 31821850
